Target: SLC6A3
Organism: Homo sapiens
Identifier: Q01959
Protein name: Sodium-dependent dopamine transporter

Regulation collected from pathway and interaction resources:
1. DRD2 (Dopamine receptor D2) activates SLC6A3 [HPRD, KEGG, SPIKE; PMID 17380124]
2. PICK1 (PRKCA-binding protein) acts on SLC6A3 [HPRD, Lit-BM-17, PDZBase, SPIKE; PMID 11343649]
3. SP1 (Transcription factor Sp1) activates SLC6A3 [SPIKE; PMID 15816870]
4. Signalling regulators without a cited paper, each activates SLC6A3: CAMK2A [KEGG]; PRKACA [KEGG, iPTMnet]; PRKCA [KEGG, PhosphoSite]
5. Signalling regulators without a cited paper, each acts on SLC6A3: MAPK1 [iPTMnet]
6. NR4A2 (Nuclear receptor subfamily 4 group A member 2) induces transcription of SLC6A3 [ExTRI, GEREDB, PAZAR, TFactS, TRRUST, DoRothEA confidence D; PMID 11238740, 18784308, 19494806, 20533997, 23240065, 16477036]
7. NR1I2 (Nuclear receptor subfamily 1 group I member 2) induces transcription of SLC6A3 [HTRI, HTRIdb, DoRothEA confidence D; PMID 19129222]
8. SP1 (Transcription factor Sp1) induces transcription of SLC6A3 [ExTRI, PAZAR; PMID 15816870]
9. SP3 (Transcription factor Sp3) induces transcription of SLC6A3 [ExTRI, PAZAR; PMID 15816870]
10. ZBTB14 (Zinc finger and BTB domain-containing protein 14) induces transcription of SLC6A3 [ExTRI, GEREDB, PAZAR, TFactS; PMID 14706637]
11. 53299324 inhibits SLC6A3 [SIGNOR; PMID 18487050]
12. Phosphorylation at Ser7 by PRKCA [PhosphoSite]
13. Phosphorylation at Ser12 by PRKCA [PhosphoSite]
14. Binding partners, no direction known: SLC6A3 [HINT, HPRD; PMID 15202772, 21957239]; SNCA [HINT, HPRD, Lit-BM-17, Wang; PMID 11292651, 12672538, 14550771, 22163275, 14756560, 16216085]; STX1A [BioGRID, HINT, HPRD, KEGG; PMID 25774383, 15202772, 18617632]; TGFB1I1 [HPRD, Lit-BM-17, SPIKE; PMID 12177201, 16713569]

Intercellular roles and location: cell surface, cell surface ligand, intracellular, plasma membrane, receptor, transmembrane, transporter